Pathway figure: Proposed signaling model of crosstalk between NIS and PTEN signaling pathway
Paper: A non-pump function of sodium iodide symporter in thyroid cancer via crosstalk with PTEN signaling. Fang Feng, et al. Cancer Res. 2018 Nov 1;78(21):6121-6133. PMC6214770, F7
Text mining of the figure suggests these Homo sapiens genes: PTEN, MTOR, RHOA
